MNXR204131: reaction in the MetaNetX namespace

Reaction: 1-aminopropan-2-ol + adenosyl-cobyric acid + ATP = Adenosyl cobinamide + ADP + phosphate
Mass and charge balanced.

The same reaction in each source database:
- VMH ADCPS1: ATP + 1-Aminopropan-2-ol + adenosyl-cobyric acid => h + ADP + hydrogenphosphate + Adenosyl cobinamide
